Agmatine biosynthesis: steps and enzymes across species

Class: Amine and polyamine biosynthesis. Curated in 101 organisms.

Sub-pathway: agmatine from L-arginine
Step 1 of 1:
- Biosynthetic arginine decarboxylase (EC 4.1.1.19), 67 proteins: L-arginine + H(+) = agmatine + CO2
- Arginine decarboxylase proenzyme (EC 4.1.1.19), 20 proteins: L-arginine + H(+) = agmatine + CO2
- Arginine decarboxylase (EC 4.1.1.19), 11 proteins: L-arginine + H(+) = agmatine + CO2
- Arginine decarboxylase 2 (EC 4.1.1.19), 2 proteins: L-arginine + H(+) = agmatine + CO2
- Arginine decarboxylase 1A, chloroplastic (EC 4.1.1.19), 1 protein: L-arginine + H(+) = agmatine + CO2
- Arginine decarboxylase 1B, chloroplastic (EC 4.1.1.19), 1 protein: L-arginine + H(+) = agmatine + CO2
- Arginine decarboxylase 1 (EC 4.1.1.19), 1 protein: L-arginine + H(+) = agmatine + CO2
- Arginine decarboxylase 1, chloroplastic (EC 4.1.1.19), 1 protein: L-arginine + H(+) = agmatine + CO2
